Reaction: prephytoene diphosphate (MNXM1107976) = diphosphate (MNXM11) + all-trans-phytoene (MNXM1370263) + 3 H(+) (MNXM1)
Mass and charge balanced.
Compounds:
- prephytoene diphosphate (MNXM1107976; chebi:14885), C40H68O7P2, charge 0, SMILES CC(C)=CCC/C(C)=C/CC/C(C)=C/CC/C(C)=C/C1C(COP(=O)(O)OP(=O)(O)O)C1(C)CC/C=C(\C)CC/C=C(\C)CCC=C(C)C
- diphosphate (MNXM11; chebi:33019), HO7P2, charge -3, SMILES [H]OP(=O)([O-])OP(=O)([O-])[O-]
- all-trans-phytoene (MNXM1370263; chebi:8191), C40H64, charge 0, SMILES CC(C)=CCC/C(C)=C/CC/C(C)=C/CC/C(C)=C/C=C/C=C(\C)CC/C=C(\C)CC/C=C(\C)CCC=C(C)C
- H(+) (MNXM1; mnx:PROTON), H, charge 1, SMILES [H+]

The same reaction in each source database:
- SABIO-RK: Prephytoene diphosphate = Diphosphate + Phytoene

Names: 15-cis-phytoene synthase
EC numbers: 2.5.1.32 (15-cis-phytoene synthase)
Source identifiers: SABIO-RK 8599
MetaNetX MNXR149848
